Caption: Adaptive antiviral immunity in plants: general model of antiviral RNA silencing and its suppression by viral suppressors of RNA silencing (VSRs). The Silencing response is triggered by viral dsRNA molecules (vsRNA, ds-siRNA, 21, 22 rr 24 nt) from different sources, which are produced by Dicer-like proteins (DCLs). These vsRNAs are subsequently loaded into Argonaute (AGO)-containing silencing complexes. In post-transcriptional gene silencing (PTGS), viral RNA is targeted by the RNA-induced silencing complex (RISC) for degradation or translational repression, while the RNA-induced transcriptional silencing complex (RITS) causes histone and/or DNA methylation, leading to transcriptional gene silencing (TGS). The effector phase can also result in the amplification of silencing response through the action of RNA-dependent RNA polymerase (RDR) proteins, which produce more dsRNA substrates for DCL processing. VSRs can target multiple steps of the RNA silencing pathway, defeating host antiviral mechanisms by interfering in dicing, vsRNA loading, AGO activation and amplification.
Paper: Plant immunity against viruses: antiviral immune receptors in focus. Iara P. Calil, et al. Ann Bot. 2017 Mar;119(5):711-723. PMC5604577, F2
Pathway figure: Plant immunity against viruses: antiviral immune receptors in focus
